EMC8 (COX4 neighbor)
Signalling relations curated in SPIKE. Organism: Homo sapiens.

- Interacts with: EMC2 (Y2H) [PMID 16189514, 17145710]; TSC22D1 (Y2H) [PMID 17145710, 17353931]